USP7 functions in several canonical signaling pathways
USP7: Novel Drug Target in Cancer Therapy. Zhiru Wang, et al. Front Pharmacol. 2019;10:427. PMC6502913, FIGURE 7

USP7 functions in several canonical signaling pathways. USP7 functions in Wnt/β-catenin signaling pathway (left), NF-κB signaling pathway (middle), NOTCH signaling pathway (right).

Candidate Homo sapiens genes, from OCR of the figure and alias matching: USP7, CTNNB1, NOTCH1
